Coenzyme A biosynthesis in Acidiphilium cryptum (strain JF-5)

Class: Cofactor biosynthesis

Sub-pathway: CoA from (R)-pantothenate
Step 1 of 5: Type III pantothenate kinase, gene coaX (Acry_0936), UniProt A5FX23, EC 2.7.1.33
  (R)-pantothenate + ATP = (R)-4'-phosphopantothenate + ADP + H(+) [RHEA:16373]
  Cofactors: NH4(+), K(+)
  Location: Cytoplasm
  Evidence for the pathway: by sequence model
Step 4 of 5: Phosphopantetheine adenylyltransferase, gene coaD (Acry_1178), UniProt A5FXQ8, EC 2.7.7.3
  (R)-4'-phosphopantetheine + ATP + H(+) = 3'-dephospho-CoA + diphosphate [RHEA:19801]
  Cofactors: Mg(2+)
  Location: Cytoplasm
  Evidence for the pathway: by sequence model
